Organism: Homo sapiens

Complexes listed under this subunit:
- [this subunit], AAR2 [PDB; PDB:7pjh]
- SNRNP200, [this subunit], TSSC4 [PDB; PDB:7px3]
- SNRNP200, [this subunit], C9orf78 [PDB; PDB:7os2]
- Toposome: HNRNPC, TOP2A, DHX9, SSRP1, [this subunit], SRPK1, DDX21 [CORUM, Compleat; PMID 15034300]
- Exon junction complex (mRNA splicing-dependent): [this subunit], SRRM1 [CORUM, Compleat; PMID 10809668]
- [this subunit] x2 [PDB; PDB:4jk8, PDB:3lru, PDB:4jkf, PDB:4jkc, PDB:4jkd, PDB:4jka, PDB:4jk7, PDB:4jkb]
- SNRNP200, [this subunit] [PDB, hu.MAP3; PDB:8bcg, PDB:7bdk, PDB:8bcb, PDB:6s8q, PDB:8bca, PDB:7bdj, PDB:7bdl, PDB:8bc9]

Subunit: PRPF8